MNXR182213: hexanal dehydrogenase

Reaction: hexanoyl-CoA (MNXM1103616) + H(+) (MNXM1) + NADPH (MNXM738702) = NADP(+) (MNXM5) + CoA (MNXM727276) + hexanal (MNXM8718)
Mass and charge balanced.
Compounds:
- hexanoyl-CoA (MNXM1103616; chebi:62620), C27H42N7O17P3S, charge -4, SMILES CCCCCC(=O)SCCNC(=O)CCNC(=O)[C@H](O)C(C)(C)COP(=O)([O-])OP(=O)([O-])OC[C@H]1O[C@@H](N2C=NC3=C2N=CN=C3N)[C@H](O)[C@@H]1OP(=O)([O-])[O-]
- H(+) (MNXM1; mnx:PROTON), H, charge 1, SMILES [H+]
- NADPH (MNXM738702; chebi:57783), C21H26N7O17P3, charge -4, SMILES NC(=O)C1=CN([C@@H]2O[C@H](COP(=O)([O-])OP(=O)([O-])OC[C@H]3O[C@@H](N4C=NC5=C4N=CN=C5N)[C@H](OP(=O)([O-])[O-])[C@@H]3O)[C@@H](O)[C@H]2O)C=CC1
- NADP(+) (MNXM5; chebi:58349), C21H25N7O17P3, charge -3, SMILES NC(=O)C1=CC=C[N+]([C@@H]2O[C@H](COP(=O)([O-])OP(=O)([O-])OC[C@H]3O[C@@H](N4C=NC5=C4N=CN=C5N)[C@H](OP(=O)([O-])[O-])[C@@H]3O)[C@@H](O)[C@H]2O)=C1
- CoA (MNXM727276; chebi:57287), C21H32N7O16P3S, charge -4, SMILES CC(C)(COP(=O)([O-])OP(=O)([O-])OC[C@H]1O[C@@H](N2C=NC3=C2N=CN=C3N)[C@H](O)[C@@H]1OP(=O)([O-])[O-])[C@@H](O)C(=O)NCCC(=O)NCCS
- hexanal (MNXM8718; chebi:88528), C6H12O, charge 0, SMILES CCCCCC=O
EC numbers: 1.2.1.-

The same reaction in each source database:
- ModelSEED rxn37162 (hexanal dehydrogenase; RXN-12568.c.metaexp.NADP_NADPH): NADP + CoA + hexanal = NADPH + H+ + Hexanoyl-CoA
